A compound

[Properties]
- Formula: C19H28O3
- Exact mass: 304.2038
- Mol weight: 304.42

[Reactions]
- Testosterone + [Reduced NADPH---hemoprotein reductase] + Oxygen <=> this compound + [Oxidized NADPH---hemoprotein reductase] + H2O (R02501, EC 1.14.14.14)
- this compound + [Reduced NADPH---hemoprotein reductase] + Oxygen <=> 19-Oxotestosterone + [Oxidized NADPH---hemoprotein reductase] + 2 H2O (R04761, EC 1.14.14.14)

[Pathways]
- Steroid hormone biosynthesis (map00140)
- Metabolic pathways (map01100)

[Classification]
- Compounds with biological roles > Hormones and transmitters > Steroid hormones > Androgens
- Lipids > ST  Sterol lipids > ST02 Steroids > ST0202 C19 steroids (androgens) and derivatives

Name of this compound: 19-Hydroxytestosterone
KEGG compound C05294
Also called: 17beta,19-Dihydroxyandrost-4-en-3-one

[Cross-references]
- PubChem: 7678
- LIPIDMAPS: LMST02020070
- NIKKAJI: J426.714A
